Curated chemical-gene interactions, Comparative Toxicogenomics Database
Organism: Gallus gallus

Interactions in context:
- the compound inhibits the reaction [bisphenol A promotes the reaction [Selenium deficiency results in increased expression of ASIC1 mRNA]] (PMID 39095152)
- the compound inhibits the reaction [Selenium deficiency promotes the reaction [bisphenol A results in increased expression of ASIC1 mRNA]] (PMID 39095152)
- the compound inhibits the reaction [bisphenol A promotes the reaction [Selenium deficiency results in increased expression of ATF4 mRNA]] (PMID 39095152)
- the compound inhibits the reaction [[Selenium deficiency co-treated with bisphenol A] results in increased expression of ATF4 protein] (PMID 39095152)
- the compound inhibits the reaction [Selenium deficiency promotes the reaction [bisphenol A results in increased expression of ATF4 mRNA]] (PMID 39095152)
- the compound inhibits the reaction [bisphenol A promotes the reaction [Selenium deficiency results in increased expression of CASP1 mRNA]] (PMID 39095152)
- the compound inhibits the reaction [bisphenol A promotes the reaction [Selenium deficiency results in increased expression of CASP1 protein]] (PMID 39095152)
- the compound inhibits the reaction [Selenium deficiency promotes the reaction [bisphenol A results in increased expression of CASP1 mRNA]] (PMID 39095152)
- the compound inhibits the reaction [Selenium deficiency promotes the reaction [bisphenol A results in increased expression of CASP1 protein]] (PMID 39095152)
- the compound inhibits the reaction [bisphenol A promotes the reaction [Selenium deficiency results in increased expression of DDIT3 protein]] (PMID 39095152)
- the compound inhibits the reaction [Selenium deficiency promotes the reaction [bisphenol A results in increased expression of DDIT3 protein]] (PMID 39095152)
- the compound inhibits the reaction [bisphenol A promotes the reaction [Selenium deficiency results in increased expression of EIF2AK3 mRNA]] (PMID 39095152)
- the compound inhibits the reaction [Selenium deficiency promotes the reaction [bisphenol A results in increased expression of EIF2AK3 mRNA]] (PMID 39095152)
- the compound inhibits the reaction [Selenium deficiency promotes the reaction [bisphenol A results in increased expression of EIF2AK3 protein]] (PMID 39095152)
- the compound inhibits the reaction [[bisphenol A co-treated with Selenium deficiency] results in increased expression of EIF2S1 mRNA] (PMID 39095152)
- the compound inhibits the reaction [bisphenol A promotes the reaction [Selenium deficiency results in increased expression of EIF2S1 protein]] (PMID 39095152)
- the compound inhibits the reaction [Selenium deficiency promotes the reaction [bisphenol A results in increased expression of EIF2S1 protein]] (PMID 39095152)
- the compound inhibits the reaction [[bisphenol A co-treated with Selenium deficiency] results in increased expression of ERN1 protein] (PMID 39095152)
- the compound inhibits the reaction [bisphenol A promotes the reaction [Selenium deficiency results in increased expression of ERN1 mRNA]] (PMID 39095152)
- the compound inhibits the reaction [Selenium deficiency promotes the reaction [bisphenol A results in increased expression of ERN1 mRNA]] (PMID 39095152)
- the compound inhibits the reaction [bisphenol A promotes the reaction [Selenium deficiency results in decreased expression of FTH1 protein]] (PMID 39095152)
- the compound inhibits the reaction [Selenium deficiency promotes the reaction [bisphenol A results in decreased expression of FTH1 protein]] (PMID 39095152)
- the compound inhibits the reaction [bisphenol A promotes the reaction [Selenium deficiency results in decreased expression of GPX4 protein]] (PMID 39095152)
- the compound inhibits the reaction [Selenium deficiency promotes the reaction [bisphenol A results in decreased expression of GPX4 protein]] (PMID 39095152)
- the compound inhibits the reaction [bisphenol A promotes the reaction [Selenium deficiency results in increased expression of GSDMD protein]] (PMID 39095152)
- the compound inhibits the reaction [Selenium deficiency promotes the reaction [bisphenol A results in increased expression of GSDMD protein]] (PMID 39095152)
- the compound affects the reaction [bisphenol A affects the reaction [Selenium deficiency results in decreased expression of HMOX1 protein]] (PMID 39095152)
- the compound affects the reaction [Selenium deficiency affects the reaction [bisphenol A results in decreased expression of HMOX1 protein]] (PMID 39095152)
- the compound inhibits the reaction [[bisphenol A co-treated with Selenium deficiency] results in increased expression of HSPA5 protein] (PMID 39095152)
- the compound inhibits the reaction [bisphenol A promotes the reaction [Selenium deficiency results in increased expression of HSPA5 mRNA]] (PMID 39095152)
- the compound inhibits the reaction [Selenium deficiency promotes the reaction [bisphenol A results in increased expression of HSPA5 mRNA]] (PMID 39095152)
- the compound inhibits the reaction [bisphenol A promotes the reaction [Selenium deficiency results in increased expression of IL18 mRNA]] (PMID 39095152)
- the compound inhibits the reaction [bisphenol A promotes the reaction [Selenium deficiency results in increased expression of IL18 protein]] (PMID 39095152)
- the compound inhibits the reaction [Selenium deficiency promotes the reaction [bisphenol A results in increased expression of IL18 mRNA]] (PMID 39095152)
- the compound inhibits the reaction [Selenium deficiency promotes the reaction [bisphenol A results in increased expression of IL18 protein]] (PMID 39095152)
- the compound inhibits the reaction [bisphenol A promotes the reaction [Selenium deficiency results in increased expression of IL1B mRNA]] (PMID 39095152)
- the compound inhibits the reaction [bisphenol A promotes the reaction [Selenium deficiency results in increased expression of IL1B protein]] (PMID 39095152)
- the compound inhibits the reaction [Selenium deficiency promotes the reaction [bisphenol A results in increased expression of IL1B mRNA]] (PMID 39095152)
- the compound inhibits the reaction [Selenium deficiency promotes the reaction [bisphenol A results in increased expression of IL1B protein]] (PMID 39095152)
- the compound inhibits the reaction [bisphenol A promotes the reaction [Selenium deficiency results in increased expression of NLRP3 mRNA]] (PMID 39095152)
- the compound inhibits the reaction [bisphenol A promotes the reaction [Selenium deficiency results in increased expression of NLRP3 protein]] (PMID 39095152)
- the compound inhibits the reaction [Selenium deficiency promotes the reaction [bisphenol A results in increased expression of NLRP3 mRNA]] (PMID 39095152)
- the compound inhibits the reaction [Selenium deficiency promotes the reaction [bisphenol A results in increased expression of NLRP3 protein]] (PMID 39095152)
- the compound inhibits the reaction [bisphenol A promotes the reaction [Selenium deficiency results in increased expression of TFRC protein]] (PMID 39095152)
- the compound inhibits the reaction [Selenium deficiency promotes the reaction [bisphenol A results in increased expression of TFRC protein]] (PMID 39095152)

Compound: ursodoxicoltaurine (MeSH C031655)
